MNXR197523: reaction in the MetaNetX namespace

Reaction: 3-[(2Z,4Z)-5-carbamoyl-3-(dimethylamino)-4-hydroxypenta-2,4-dien-1-yl]-1,8-dihydroxy-4-methylnaphthalene-2-carboxylate + H(+) = (2Z)-4-{9,10-dihydroxy-5-methyl-1-oxo-3H,4H-naphtho[2,3-c]pyran-3-yl}-4-(dimethylamino)-3-hydroxybut-2-enamide
Mass and charge balanced.
Compounds:
- 3-[(2Z,4Z)-5-carbamoyl-3-(dimethylamino)-4-hydroxypenta-2,4-dien-1-yl]-1,8-dihydroxy-4-methylnaphthalene-2-carboxylate (MNXM1368577; metacycM:CPD-19263), C20H21N2O6, charge -1, SMILES CC1=C(C/C=C(C(/O)=C/C(N)=O)\N(C)C)C(C(=O)[O-])=C(O)C2=C1C=CC=C2O
- H(+) (MNXM1; mnx:PROTON), H, charge 1, SMILES [H+]
- (2Z)-4-{9,10-dihydroxy-5-methyl-1-oxo-3H,4H-naphtho[2,3-c]pyran-3-yl}-4-(dimethylamino)-3-hydroxybut-2-enamide (MNXM1368608; metacycM:CPD-19264), C20H22N2O6, charge 0, SMILES CC1=C2CC(C(/C(O)=C/C(N)=O)N(C)C)OC(=O)C2=C(O)C2=C1C=CC=C2O

The same reaction in each source database:
- MetaCyc RXN-17972: 3-[(2Z,4Z)-5-carbamoyl-3-(dimethylamino)-4-hydroxypenta-2,4-dien-1-yl]-1,8-dihydroxy-4-methylnaphthalene-2-carboxylate + H+ <=> (2Z)-4-{9,10-dihydroxy-5-methyl-1-oxo-3H,4H-naphtho[2,3-c]pyran-3-yl}-4-(dimethylamino)-3-hydroxybut-2-enamide
